2-deoxy-D-ribose 1-phosphate degradation in Corynebacterium aurimucosum (strain ATCC 700975 / DSM 44827 / CIP 107346 / CN-1) (Corynebacterium nigricans)

Class: Carbohydrate degradation

Sub-pathway: D-glyceraldehyde 3-phosphate and acetaldehyde from 2-deoxy-alpha-D-ribose 1-phosphate
Step 2 of 2: Deoxyribose-phosphate aldolase, gene deoC (cauri_1881), UniProt C3PI20, EC 4.1.2.4
  2-deoxy-D-ribose 5-phosphate = D-glyceraldehyde 3-phosphate + acetaldehyde [RHEA:12821]
  Location: Cytoplasm
  Function: Catalyzes a reversible aldol reaction between acetaldehyde and D-glyceraldehyde 3-phosphate to generate 2-deoxy-D-ribose 5-phosphate.
  Evidence for the pathway: by sequence model
